Pathway: dTTP biosynthesis
Organism: Mycobacterium sp. (strain KMS)

Class: Pyrimidine metabolism

Member: Thymidylate synthase, gene thyA (Mkms_2158), UniProt A1UEU8, EC 2.1.1.45
  dUMP + (6R)-5,10-methylene-5,6,7,8-tetrahydrofolate = 7,8-dihydrofolate + dTMP [RHEA:12104]
  Location: Cytoplasm
  Evidence for the pathway: by sequence model
Member: Flavin-dependent thymidylate synthase, gene thyX (Mkms_2161), UniProt A1UEV1, EC 2.1.1.148
  dUMP + (6R)-5,10-methylene-5,6,7,8-tetrahydrofolate + NADPH + H(+) = dTMP + (6S)-5,6,7,8-tetrahydrofolate + NADP(+) [RHEA:29043]
  Cofactors: FAD
  Function: Catalyzes the reductive methylation of 2'-deoxyuridine-5'-monophosphate (dUMP) to 2'-deoxythymidine-5'-monophosphate (dTMP) while utilizing 5,10-methylenetetrahydrofolate (mTHF) as the methyl donor, and NADPH and FADH(2) as the reductant.
  Evidence for the pathway: by sequence model
